D-dopachrome decarboxylase (gene DDT, UniProt P30046, HMDBP10106, locus 22q11.23); also called D-dopachrome tautomerase, Phenylpyruvate tautomerase II

Organism: Homo sapiens
Type: enzyme
EC: 4.1.1.84
Location: Cytoplasm
General function: Involved in D-dopachrome decarboxylase activity
Specific function: Tautomerization of D-dopachrome with decarboxylation to give 5,6-dihydroxyindole (DHI).
Domains: MIF (PF01187)

Associated metabolites
Carbon dioxide; 5,6-Dihydroxyindole; D-Dopachrome

Gene Ontology
Biological process: melanin biosynthetic process
Cellular component: cytoplasm
Molecular function: dopachrome isomerase activity; D-dopachrome decarboxylase activity

References
PMID 15489334, PMID 1286669, PMID 10591208, PMID 12665801, PMID 15461802, PMID 9480844, PMID 9716662, PMID 10079069